ASB7: innate immunity interactions
Curated in InnateDB. Organism: Homo sapiens.

Complex of 7 interactors (physical association). anti tag coimmunoprecipitation, epithelial cell, embryonic kidney cell line, PMID 22174154